Regulon: ScrR regulon
Organism: Erythrobacter litoralis HTCC2594
Source: RegPrecise 3
Regulator type: Transcription factor
Regulation mode: repressor
Size: 3 genes in 2 operons
Method: comparative genomics reconstruction; positions are relative to the first gene's start codon
Biological process: Sucrose utilization
Effector: Sucrose
Regulator family: LacI
Regulator locus tag: ELI_04250
Regulog: ScrR - Sphingomonadales

Regulated operons:
Operon omp(Scr)
  Sites: GATTGCAAACGATTGCAAAA at -103 (score 6.1); GGTTGCAATCGTTTGCATTG at -79 (score 6.1)
  omp(Scr) (ELI_04240): Predicted sucrose-specific TonB-dependent receptor
Operon scrT-scrR
  Sites: CAATGCAAACGATTGCAACC at -112 (score 6.1); TTTTGCAATCGTTTGCAATC at -88 (score 6.1)
  scrT (ELI_04245): Predicted sucrose transporter, MelB family
  scrR (ELI_04250): Sucrose utilization transcriptional regulator ScrR, LacI family
